Possible Homo sapiens genes, matched automatically to the figure's text: GZMA, GZMB, GPX4, LPO, CD36, SLC7A11, SLC3A2, GSDMB, GSDMD, GSDME, NLRP3, STAT1

Caption: Crosstalk between T cells and dying cancer cells in the tumor microenvironment. a In dead cancer cells, autophagy increases the production of autophagosomes with TAA, which promotes DC-mediated cross-presentation. When TCR is stimulated, activated T cells have enhanced levels of autophagy, which is linked to rapidly increased calcium levels. By reprogramming metabolic pathways, autophagy is vital for mitochondrial integrity, which maintains T cells’ homeostasis. High levels of lactate in tumors inhibit autophagy and induce apoptosis in naive T cells. Furthermore, NBR1-mediated MHCI degradation through autophagy reduces MHCI expression on the surface of cancer cells and impairs CD8+ T cells recognition of antigens. b On the one hand, tumor cells via pyroptosis pathway facilitate the recruitment of CD8+ T cells by releasing danger signals. On the other hand, CD8+ T cells induce cancer cell pyroptosis by secreting GZMA and GZMB, which can cleave GSDMB/D/E. NLRP3 inflammasomes promote IL-18 and IL-1β secretion, which have tumor-promoting or antitumor effect dependent on the context of TME. c Significant lipid peroxidation activity can occur in CD36-positive CD8+ T cells, which results in ferroptosis induced by GPX4 inhibitors, leading to reduced release of IFN-γ. IFN-γ released by CD8+ T cells induces tumor cells ferroptosis through the activation of JAK1-STAT1 signaling, which transcriptionally regulates the expression of Xc- component, SLC7A11and SLC3A2. d Two strategies have been reported to trigger antitumor immunity through necroptosis. (1) DAMPs released from tumor cells through necroptosis promote cross-priming of DCs, and subsequent cytotoxic effects of CD8+ T cells. (2) Fibroblasts in the TME through necroptosis induce the robust immune response via NF-κB signaling. Besides, the necroptosis-induced release of regulatory cytokines such as IL-1α by CD8+ T cells triggers inflammation and promotes tumor growth by facilitating proliferation and migration of cancer cells
Paper: Autophagy, ferroptosis, pyroptosis, and necroptosis in tumor immunotherapy. Weitong Gao, et al. Signal Transduct Target Ther. 2022;7:196. PMC9208265, F2
Pathway figure: Autophagy, ferroptosis, pyroptosis, and necroptosis in tumor immunotherapy
